Possible Homo sapiens genes, matched automatically to the figure's text: TF, TLR4, CS, PDC, TLR7, TLR9
Possible Mus musculus genes, matched automatically to the figure's text: Tlr4, Cs, Pdc, Tlr7, Tlr9

Caption: Pathophysiological mechanisms of thrombus formation and sites of action of therapeutic interventions, starting from the top center and moving roughly counterclockwise. The B cells mature to plasma cells that produce aPL. aPL bind their relevant phospholipid/protein complexes. The anti-β2GPI-β2GPI complex activates platelets, increasing the secretion of granules and the synthesis of thromboxane A2, and induces the release of neutrophil extracellular traps. aPL immune complexes activate complement, producing C5a, a potent chemoattractant and activator of inflammatory cells such as neutrophils. Endothelial cells are activated, increasing the production of TF, adhesion particles, and monocyte chemoattractant protein 1. The mammalian target of rapamycin complex pathway induces endothelial hyperplasia. Endothelial NO synthase activity is impaired, reducing NO levels, inhibiting vascular relaxation and flow. Activated monocytes express TF on the cell surface. Complement activation releases anaphylatoxin and leads to membrane attack complex deposition on the cell surface. The anti-β2GPI-β2GPI complexes promote interferon type I and other proinflammatory cytokines by plasmacytoid dendritic cells via TLR7 and TLR9. Numbers indicate sites of action of the following therapeutic interventions: (1) rituximab; (2) hydroxychloroquine; (3) vitamin K antagonists—reduce biological activity of factors VII, IX, and X and thrombin; (4) direct oral anticoagulants and low-molecular-weight heparin; (5) eculizumab; (6) sirolimus, aPL antiphospholipid antibodies, apoER2 apolipoprotein E receptor 2, eNOS endothelial NO synthase, GPIb/V glycoprotein Ib/V, GPVI glycoprotein VI, IFN interferon, MAC membrane attack complex, MCP1 monocyte chemoattractant protein 1, mTORC mammalian target of rapamycin complex, NET neutrophil extracellular traps, NO nitric oxide, pDC plasmacytoid dendritic cells, TF tissue factor, TLR toll-like receptor, β2GPI β2-glycoprotein I
Paper: Managing Antiphospholipid Syndrome in Children and Adolescents: Current and Future Prospects. Aline Garcia Islabão, et al. Paediatr Drugs. 2022;24(1):13-27. PMC8667978, F1
Pathway figure: Managing Antiphospholipid Syndrome in Children and Adolescents: Current and Future Prospects
